Candidate Homo sapiens genes, from OCR of the figure and alias matching: RELA, CD46, RNF41, MIR4465, RGS17, MIR98, CLOCK, SNHG5, RNF4, MIR1244-1, SLC25A6, MIR185, FOS, JAK2, BAX, GRB2, KANK2, PSME3, RPS14, TRAF3, JUN, RBPMS, SRI, AR, MIR24-1, MIR200B, MIR301B, MIR4659A, ATG5, CHMP5, PSAP, RAC3, F2, SCO2, GRN, TGFB2

Caption: (A) The core pathways promoting cell proliferation and the impairment of immune information by the EBNA2-mediated pathway with receptor CD46; (B) the pro-apoptotic human pathway blocked by EBV through ubiquitination and acetylation; (C) the autophagy mechanism blocked by EBV through the involvement of viral BALF4, BDLF4, EBNA3B, miR-BART14, and miR-BART1-3p; (D) the complete progression of lytic production through the impairment of pro-apoptosis and the promotion of viral translocation and anti-apoptosis; (E) the promotion of the integrated production of infectious virions by silencing autophagy and inhibiting the expression of STAT3.
Paper: Investigating genetic-and-epigenetic networks, and the cellular mechanisms occurring in Epstein–Barr virus-infected human B lymphocytes via big data mining and genome-wide two-sided NGS data identification. Cheng-Wei Li, et al. PLoS One. 2018;13(8):e0202537. PMC6105016, F7
Pathway figure: Investigating genetic-and-epigenetic networks, and the cellular mechanisms occurring in Epstein–Barr virus-infected human B lymphocytes via big data mining and genome-wide two-sided NGS data identification
